Automatic matches of the figure's words to Homo sapiens gene names (unchecked): OCTN3, CROT, CRAT, ACAA1, LBP, DBP, ACOX1, ACOX2, GNPAT, ABCD1, ABCD2, ABCD3, NUDT7, NUDT19, BAAT, PXMP2
Automatic matches of the figure's words to Mus musculus gene names (unchecked): Crot, Crat, Lbp, Dbp, Acox1, Acox2, Gnpat, Abcd1, Abcd2, Abcd3, Nudt7, Nudt19, Baat, Pxmp2, Mp

Caption: Currently known CoA-dependent enzymatic reactions and transporters in human peroxisomes. (A) Fatty acids undergo beta-oxidation after import as acyl-CoA esters into peroxisomes. During beta-oxidation, acyl-CoAs are shortened to acyl(n-2)-CoA and acetyl-CoA molecules are produced. Peroxisomal beta-oxidation is mediated by the enzymes acyl-CoA oxidase 1, 2, and 3 (ACOX1, ACOX2, and ACOX3), L- and D-bifunctional protein (LBP and DBP), acetyl-CoA acyltransferase 1 (ACAA1), and sterol carrier protein x-related thiolase (SCPx). One CoA molecule is required for each circle of beta-oxidation. Acyl-CoA molecules produced during beta-oxidation may be hydrolyzed by thioesterases into fatty acids or acetate or converted to carnitine esters by CRAT and CROT, thereby producing free CoA. Free fatty acids and acetate can probably exit peroxisome directly after which ACSL, located on the cytosolic side of peroxisomal membrane, may be involved in the reactivation of the fatty acid and acetate. It is unclear which transporter is responsible for the export of acyl-carnitines. The peroxisomal enzyme GNPAT uses acyl-CoA esters for the acylation of DHAP during ether-linked lipid biosynthesis. During this reaction free CoA is released. Phytanoyl-CoA undergoes alpha-oxidation inside peroxisomes, resulting in the formation of formyl-CoA, which spontaneously splits into formic acid and CoA. Another product of alpha-oxidation – pristanic acid - is reactivated into pristanoyl-CoA by peroxisomal ACSVL. The bile acids THCA-CoA and DHCA-CoA are subjected to one cycle of beta-oxidation in peroxisomes during which choloyl-CoA and deoxycholoyl-CoA are produced and subsequently converted to glycine or taurine conjugates by BAAT. It is unknown how the conjugates are exported from the peroxisomes. It has been suggested that PMP34 imports free CoA into peroxisomes. The CoA diphosphohydrolases NUDT19 and NUDT7 degrade CoA into 3′,5′-ADP, and 4′-phosphopantetheine, which are subsequently exported from peroxisomes, possibly by PMP34. Proteins of the ABCD subfamily import acyl-CoA molecules into peroxisomes. During the import, the ester bond of acyl-CoA is hydrolyzed, and fatty acids subsequently undergo re-esterification by the intraperoxisomal ACSVL proteins. It is unknown whether the CoA molecule from acyl-CoA is also imported into the peroxisomal matrix after hydrolysis. (B) ABCD1, ABCD2, and ABCD3 transporters have different substrate affinities, as shown on the right. After the import of fatty acids, they are esterified by the ACSVL proteins in a CoA- and ATP-dependent reaction. ABCD proteins were shown to hydrolyze the ester bond in the CoA esters during import, although it has also been suggested that ABCD transporters import acyl-CoA molecules without hydrolysis of the ester bond (see text for more information). Enzymatic reactions or molecules belonging to the same metabolic pathway are marked with background color and listed at the bottom.
Paper: Peroxisomal Metabolite and Cofactor Transport in Humans. Serhii Chornyi, et al. Front Cell Dev Biol. 2020;8:613892. PMC7829553, F1
Pathway figure: Currently known CoA-dependent enzymatic reactions and transporters in human peroxisomes
